Hesperidin
KEGG compound C09755
Also called: Hesperetin 7-O-rutinoside; Ciratin

Properties
  Formula: C28H34O15
  Exact mass: 610.1898
  Mol weight: 610.56

Reactions
  Hesperidin + H2O <=> Hesperetin + Rutinose (R09534, EC 3.2.1.168)

Classification
  Lipids > PK  Polyketides > PK12 Flavonoids > PK1214 Flavanones
  Phytochemical compounds > Flavonoids > Flavonoids > Flavanones
  Glycosides > O-glycosides > Flavonoid glycosides > Flavanones
  Dietary phytochemicals [br08012.html] > Flavonoids

Comment
  Same as: D01038

Cross-references
  CAS: 520-26-3
  PubChem: 11943
  LIPIDMAPS: LMPK12140451
  KNApSAcK: C00000970
  NIKKAJI: J4.480F
